Reaction: H2O + 2(R)-[Adenosyl-5'-(phosphorylamino)]-3-(3-indolyl)propionic acid methyl ester <-> AMP + D-Tryptophan methylester (SABIO-RK)
MetaNetX Reaction: MNXR131395

Escherichia coli: Hydrolases (EC 3), hinT (P0ACE7). Source: Phosphoramidate pronucleotides: a comparison of the phosphoramidase substrate specificity of human and Escherichia coli histidine triad nucleotide binding proteins (PMID 17217311).
  - H2O + 2(R)-[Adenosyl-5'-(phosphorylamino)]-3-(3-indolyl)propionic acid methyl ester => AMP + D-Tryptophan methylester; rate law Michaelis-Menten; recombinant; pH 7.2, 25 °C; kcat 1 ± 0.2 s^-1, kcat/Km(2(R)-[Adenosyl-5'-(phosphorylamino)]-3-(3-indolyl)propionic acid methyl ester) 2e+04 ± 1e+04 M^-1 s^-1, Km(2(R)-[Adenosyl-5'-(phosphorylamino)]-3-(3-indolyl)propionic acid methyl ester) 4.5e-05 ± 1.2e-05 M, concentration(2(R)-[Adenosyl-5'-(phosphorylamino)]-3-(3-indolyl)propionic acid methyl ester) 4e-06 to 5e-05 M
Homo sapiens: Hydrolases (EC 3), HINT1 (P49773). Source: Phosphoramidate pronucleotides: a comparison of the phosphoramidase substrate specificity of human and Escherichia coli histidine triad nucleotide binding proteins (PMID 17217311).
  - 2(R)-[Adenosyl-5'-(phosphorylamino)]-3-(3-indolyl)propionic acid methyl ester + H2O => AMP + D-Tryptophan methylester; tissue CEM cell; rate law Michaelis-Menten; recombinant; pH 7.2, 25 °C; kcat 0.27 ± 0.02 s^-1, Km(2(R)-[Adenosyl-5'-(phosphorylamino)]-3-(3-indolyl)propionic acid methyl ester) 4.1e-06 ± 9e-07 M, concentration(2(R)-[Adenosyl-5'-(phosphorylamino)]-3-(3-indolyl)propionic acid methyl ester) 5e-09 to 5e-05 M, kcat/Km(2(R)-[Adenosyl-5'-(phosphorylamino)]-3-(3-indolyl)propionic acid methyl ester) 7e+04 ± 2e+04 M^-1 s^-1